Automatic matches of the figure's words to Homo sapiens gene names (unchecked): TWIST1, ZEB2, ZEB1

Caption: wBCC attenuated the development and metastasis of BCC. The incorporation of WJ-EV to BCC resulted in wBCC that showed the impaired expression of HIF1α and its target genes, which are involved in attenuating proliferation, metastasis and angiogenesis. wBCC and their derived EV attenuated cancer progression by reducing the proliferation and metastasis of the original BCC, the angiogenic abilities of EC and EPC, and the differentiation of AT-MSC to CAF.
Paper: Extracellular vesicles derived from Wharton’s Jelly mesenchymal stem cells inhibit the tumor environment via the miR-125b/HIF1α signaling pathway. Yun-Hsuan Chang, et al. Sci Rep. 2022;12:13550. PMC9359975, F6
Pathway figure: Extracellular vesicles derived from Wharton’s Jelly mesenchymal stem cells inhibit the tumor environment via the miR-125b/HIF1A signaling pathway
